Pathway figure: Bidirectional regulatory effects of Cordyceps on arrhythmia: Clinical evaluations and network pharmacology
Paper: Bidirectional regulatory effects of Cordyceps on arrhythmia: Clinical evaluations and network pharmacology. Lijuan Wang, et al. Front Pharmacol. 2022;13:948173. PMC9437265, F7

Caption: Mechanisms underlying the action of Cordyceps, a traditional Chinese medicine in cardiac function improvement. The red nodes represent the hub genes, the yellow nodes represent common genes, and the other nodes are the genes of the pathway.
